EC 3.4.11.10: bacterial leucyl aminopeptidase (BRENDA) (part 1 of 5)
Reaction: Release of an N-terminal amino acid, preferentially leucine, but not glutamic or aspartic acids.
Class: Hydrolases > Acting on peptide bonds (peptidases) > Aminopeptidases
Synonyms: More, Aminopeptidase, API, Peptidase A, aminopeptidase A, Aeromonas proteolytica aminopeptidase, ribosomal-bound aminopeptidase, leucine aminopeptidase, aminopeptidase II, LAP, Leucyl aminopeptidase, AAP, leucine aminopeptidase II, AVP, bacterial leucine aminopeptidase, Vibrio aminopeptidase, aminopeptidase Ap1, thermostable leucine aminopeptidase, thermophilic aminopeptidase, TAP, APII, double-zinc aminopeptidase, BSAP, extracellular aminopeptidase, PepA, aminopeptidase A (bacteria), PhpA, leucine APN, LAPII, AP-II, SSAP, VpAP, TH-2, rLAP55, cysteinylglycinase, CGase, FgLAP, pepZ, M17 aminopeptidase, M17 metallo-aminopeptidase, MtLAP, Rv2213, BsuAP, Bsu aminopeptidase, ywaD, HpM17AP, bacterial M17 aminopeptidase
BRENDA pathways: glutathione metabolism
KEGG pathways: Glutathione metabolism
MetaCyc pathways: gamma-glutamyl cycle; glutathione degradation (DUG pathway)

Protein in Vibrio proteolyticus: studied in [Baker 1985, Wilkes 1985, Prescott 1985, Wilkes 1983, Prescott 1983, Baker 1983, Prescott 1976, Kettner 1974a, Kettner 1974b, Wagner 1972, Prescott 1971, Prescott 1966, Maekinen 1982b, Wilkes 1973, Schalk 1992, Chevrier 1996, Ustynyuk 1999, Huntington 1999, Bienvenue 2002a, Bienvenue 2002b, Bennett 2002, Bzymek 2005b, Bienvenue 2000, Albrecht 2006, Frey 2010]; studied in [Albrecht 2011, Hanaya 2012]; chemical modifications: nitration, azotization, diethylpyrocarbonate treatment, 1-ethyl-3(3-dimethylaminopropyl)-carbodiimide treatment [Maekinen 1982a]; heterodimetallic enzyme [Bennett 1997]; Q01693 [De Paola 1999, Stamper 2001, Desmarais 2002, Schuerer 2004, Bzymek 2005a, Kumar 2007, Ataie 2008, Perez-Sanchez 2011, Hernandez-Moreno 2014]; formerly Aeromonas proteolytica [Jankiewicz 2003]; formerly Aeromonas proteolytica, marine bacterium [Chevrier 2004]; Q01693 (i.e. Vibrio proteolyticus) [Bzymek 2004]; Q01693 (formerly Aeromonas proteolytica) [Chen 2008, Hartley 2009]
Reaction and mechanism in Vibrio proteolyticus: Release of an N-terminal amino acid, preferentially leucine, but not glutamic or aspartic acids. (presence of at least one active Tyr and one carboxyl group demonstrated by chemical modifications of enzyme: nitration, azotization, diethyldirocarbonate treatment, 1-ethyl-3(3-dimethylaminopropyl)-carbodiimide treatment) [Maekinen 1982a]; Release of an N-terminal amino acid, preferentially leucine, but not glutamic or aspartic acids. (mechanism. Substrate only binds to the first metal binding site) [Bennett 1997]; Release of an N-terminal amino acid, preferentially leucine, but not glutamic or aspartic acids. (active site structure and mechanism) [Stamper 2001]; Release of an N-terminal amino acid, preferentially leucine, but not glutamic or aspartic acids. (substrate binding mechanism and structure) [Bienvenue 2002a]; Release of an N-terminal amino acid, preferentially leucine, but not glutamic or aspartic acids. (catalytic mechanism) [Bienvenue 2002b]; Release of an N-terminal amino acid, preferentially leucine, but not glutamic or aspartic acids. (active site structure, reaction mechanism) [Desmarais 2002]; Release of an N-terminal amino acid, preferentially leucine, but not glutamic or aspartic acids. (active site structure, reaction mechanism involving the two zinc ions) [Desmarais 2002]; Release of an N-terminal amino acid, preferentially leucine, but not glutamic or aspartic acids. (active site structure, reaction mechanism involving divalent metal ions, overview) [Schuerer 2004]; Release of an N-terminal amino acid, preferentially leucine, but not glutamic or aspartic acids. (active site residue Glu151 is essential for activity acting as a general acid/base during the catalytic reaction, mechanism of peptide hydrolysis) [Bzymek 2005a, Bzymek 2005b]; release of an N-terminal amino acid, preferentially leucine, but not glutamic or aspartic acids active site structure involving His97, Asp117, Asp179, Glu151, Glu152, and His256 [Bennett 2002]; Release of an N-terminal amino acid, preferentially leucine, but not glutamic or aspartic acids. (structure-activity relationship, active site structure involving zinc-binding ligands His97, Asp117, Asp179, Glu151, Glu152, and His256) [Chevrier 2004]
Natural substrates and products in Vibrio proteolyticus: Peptides + H2O -> ? [Baker 1985, Wilkes 1985, Prescott 1985, Wilkes 1983, Prescott 1983, Baker 1983, Prescott 1976, Kettner 1974a, Kettner 1974b, Wagner 1972, Prescott 1971, Prescott 1966, Maekinen 1982a, Maekinen 1982b, Wilkes 1973, Schalk 1992, Bennett 1997, Chevrier 1996, De Paola 1999, Ustynyuk 1999, Huntington 1999]; aminopeptidases are involved in peptides processing and degradation, and are important in uptake of nutrients, regulation, overview [Jankiewicz 2003]
Substrates and products in Vibrio proteolyticus: Leu-4-nitroanilide + H2O => Leu + 4-nitroaniline [Prescott 1976, Kettner 1974a]; Leu-Ala + H2O => Leu + Ala [Prescott 1976, Wagner 1972]; Leu-amide + H2O => Leu + NH3 [Prescott 1976, Wagner 1972]; Leu-Arg + H2O => Leu + Arg [Prescott 1976, Wagner 1972]; Leu-beta-naphthylamide + H2O => Leu + beta-naphthylamine [Prescott 1976, Prescott 1966]; Leu-Ile + H2O => Leu + Ile [Prescott 1976, Wagner 1972]; Leu-Leu + H2O => Leu + Leu [Prescott 1976, Wagner 1972]; Leu-Met + H2O => Leu + Met [Prescott 1976, Wagner 1972]; Leu-methyl ester + H2O => Leu + methanol [Prescott 1976]; Leu-Phe + H2O => Leu + Phe [Prescott 1976, Wagner 1972]; Leu-Trp + H2O => Leu + Trp [Prescott 1976, Wagner 1972]; Leu-Tyr + H2O => Leu + Tyr [Prescott 1976, Wagner 1972, Prescott 1966]; Leu-Val + H2O => Leu + Val [Prescott 1976, Wagner 1972]; also cleaved: gastrin peptide (carboxyterminal), various oligopeptides, Met-Lys-bradykinin, adrenocorticotropic hormone, glucagon, aminoethylated B-chain insulin, sperm whale myoglobin, ribunuclease, beta-lactoglobulin, egg white lysozyme, aminoethylated lysozyme [Prescott 1976, Wilkes 1973]; norleucinamide + H2O => norleucine + NH3 [Prescott 1976, Wagner 1972]; Phe-Asp-Ser-Ala-Val + H2O => Phe + Asp-Ser-Ala-Val [Prescott 1976]; Phe-methyl ester + H2O => Phe + methanol [Prescott 1976]; Pro-Phe-Gly-Lys + H2O => Pro + Phe-Gly-Lys [Prescott 1976]; Pro-Phe-Pro + H2O => Pro + Phe-Pro [Prescott 1976]; Ile-amide + H2O => Ile + NH3 [Wagner 1972]; Leu-beta-naphthylamide + H2O -> Leu + beta-naphthylamine [Wagner 1972]; Met-amide + H2O => Met + NH3 [Wagner 1972]; norvalinamide + H2O -> norvaline + NH3 [Wagner 1972]; Phe-amide + H2O => Phe + NH3 [Wagner 1972]; Val-amide + H2O => Val + NH3 [Wagner 1972]; Ala-Gly + H2O => Ala + Gly [Prescott 1966]; DL-Ala-Gly-Gly + H2O => DL-Ala + Gly-Gly [Prescott 1966]; DL-Leu-Gly-DL-Phe + H2O => DL-Leu + Gly-DL-Phe [Prescott 1966]; DL-Leu-Gly-Gly + H2O => DL-Leu + Gly-Gly [Prescott 1966]; Leu-Gly + H2O => Leu + Gly [Prescott 1966]; Lys-Gly + H2O => Lys + Gly [Prescott 1966]; Phe-beta-naphthylamide + H2O => Phe + beta-naphthylamine (18% of rate of hydrolysis of Leu-beta-naphthylamide) [Prescott 1966]; Phe-Gly + H2O => Phe + Gly [Prescott 1966]; Thr-beta-naphthylamide + H2O => Thr + beta-naphthylamine (3.3% of rate of hydrolysis of Leu-beta-naphthylamide) [Prescott 1966]; Tyr-Gly + H2O => Tyr + Gly [Prescott 1966]; Val-Gly + H2O => Val + Gly [Prescott 1966]; difference in action towards oligopeptides and polypeptides, as compared to amides, may be due to ability of enzyme to bind larger substrates more effectively [Wilkes 1973]
Substrates and products in Vibrio proteolyticus: L-leucine 4-nitroanilide + H2O -> L-leucine + 4-nitroaniline [Stamper 2001, Bienvenue 2002a, Bienvenue 2002b]; L-Leu-4-nitroanilide + H2O -> L-Leu + 4-nitroaniline [Bienvenue 2002a, Bzymek 2005a, Chevrier 2004, Bzymek 2005b, Bzymek 2004, Chen 2008, Ataie 2008, Hartley 2009, Hanaya 2012, Hernandez-Moreno 2014]; L-Leu-7-amido-4-methylcoumarin + H2O -> L-Leu + 7-amino-4-methylcoumarin [Bienvenue 2002a]; L-leucine anilide + H2O -> L-leucine + aniline [Bienvenue 2002a]; L-leucine-4-anisidide + H2O -> L-leucine + anisidine [Bienvenue 2002a]; thionoleucine-4-anisidide + H2O -> thionoleucine + anisidine [Bienvenue 2002a]; thionoleucine-S-anilide + H2O -> thionoleucine + aniline [Bienvenue 2002a]; L-leucine ethyl ester + H2O -> L-leucine + ethanol [Bienvenue 2002b]; peptides + H2O -> N-terminal amino acid + peptide(n-1) [Bienvenue 2002b]; the enzyme shows broad substrate specificity preferring N-terminal Leu or Met and Phe, but is not able to hydrolyse peptide substrates bonds with formed by acidic amino acids in the P1 position or proline in the P1 or P1' position [Jankiewicz 2003]; investigation of the mode of action using a quantum mechanical/molecular mechanical approach [Schuerer 2004]; the enzyme prefers substrates with large and hydrophobic N-terminal amino acid residues [Chevrier 2004]; the enzyme shows broad substrate specificity [Bzymek 2004]; L-leucyl-L-leucyl-L-leucine + H2O -> L-leucine + L-leucyl-L-leucine [Kumar 2007]; L-leucine-p-nitroanilide + H2O -> L-Leu + p-nitroaniline [Albrecht 2006]; L-leucine-4-nitroanilide + H2O -> L-leucine + 4-nitroaniline (enzyme in solution and immobilized on synthetic Mg2+ and Al2+ ion-containing layered double hydroxide particles) [Frey 2010]; L-leucine-4-nitroanilide + H2O -> L-leucine + 4-nitroaniline [Albrecht 2011, Perez-Sanchez 2011]; recombinant human methionine-interferon alpha-2b + H2O -> L-methionine + recombinant human interferon alpha-2b [Perez-Sanchez 2011]; recombinant enzyme rLAP is selective and specific to remove N-terminal groups from amino acids [Hernandez-Moreno 2014]
Metals and ions in Vibrio proteolyticus: Zn2+ (bound zinc ion interacts directly with substrate during catalysis but not during substrate binding, contains 2 mol zinc per mol enzyme but only one site has to be occupied in order to faciliate catalysis) [Baker 1985]; Co2+ (can replace zinc, nonidentical, interacting metal-binding sites, magnetic circular dichroism study, hyperactivation by sequential addition of different metal ions, sequence of addition effects activity) [Prescott 1985]; Cu2+ (can replace zinc, nonidentical, interacting metal-binding sites, magnetic circular dichroism study, hyperactivation by sequential addition of different metal ions, sequence of addition effects activity) [Prescott 1985]; Ni2+ (can replace zinc, nonidentical, interacting metal-binding sites, magnetic circular dichroism study, hyperactivation by sequential addition of different metal ions, sequence of addition effects activity) [Prescott 1985]; Zn2+ (zinc can be replaced by other metals, nonidentical, interacting metal-binding sites, magnetic circular dichroism study, hyperactivation by sequential addition of metal ions, sequence of addition effects activity) [Prescott 1985]; Co2+ (if copper or cobalt are added prior to zinc in sequential substitution experiments, activation is two orders of magnitude higher than the other way round, which suggests two metal-binding sites with different functions) [Prescott 1983]; Cu2+ (if copper or cobalt are added prior to zinc in sequential substitution experiments, activation is two orders of magnitude higher than the other way round, which suggests two metal-binding sites with different functions) [Prescott 1983]; Ni2+ [Prescott 1983]; Zn2+ (if copper or cobalt are added prior to zinc in sequential substitution experiments, activation is two orders of magnitude higher than in the opposite sequence, which suggests two metal-binding sites with different functions) [Prescott 1983]; metal ion interacts directly with the substrate atoms, as shown by multiple inhibitor studies [Baker 1983]; Co2+ [Prescott 1976]; Mn2+ [Prescott 1976]; Zn2+ [Prescott 1976, Prescott 1966]; Zn2+ (2 mol zinc per mol enzyme) [Prescott 1971]; Co2+ (65% of activity of zinc enzyme) [Prescott 1966]; Mn2+ (58% of activity of zinc enzyme) [Prescott 1966]; Zn2+ (no loss of zinc upon photoinactivation) [Maekinen 1982b]; Co2+ (spectroscopically distinct cobalt sites in heterodimetallic enzymes, implications for substrate binding) [Bennett 1997]; Co2+ (2 Co2+ bound at the dinuclear active site, can be substituted by Zn2+, binding mode) [Stamper 2001]
Metals and ions in Vibrio proteolyticus: Zn2+ (2 Zn2+ bound at the dinuclear active site, can be substituted by Co2+, binding mode) [Stamper 2001]; Cd2+ (the bimetallic enzyme contains either 2 Zn2+ or 2 Cd2+ or Zn2+ and Cd2+) [Bienvenue 2002a]; Cd2+ (can substitute for one or both of the Zn2+ ions) [Bienvenue 2002a]; Co2+ (Co2+ can substitute for Cd2+ in the bimetallic enzyme) [Bienvenue 2002a]; Co2+ (can substitute for one or both of the Zn2+ ions) [Bienvenue 2002a]; bimetallic enzyme, binding conformations, overview [Bienvenue 2002a]; Zn2+ (the bimetallic enzyme contains either 2 Zn2+ or 2 Cd2+ or Zn2+ and Cd2+) [Bienvenue 2002a]; Zn2+ (zinc-metallopeptidase, 2 ions per enzyme molecule) [Bienvenue 2002a]; Zn2+ (bound in the active site, binding structure, bridged bimetallic enzyme) [Desmarais 2002]; Zn2+ (the enzyme is bridged bimetallic, the metal ions are involved in the reaction, overview) [Desmarais 2002]; metallopeptidase, the kind of bound metal ion determines the substrate specificity [Jankiewicz 2003]; Zn2+ (the metallopeptidase requires two divalent metal ions per enzyme molecule for full activity, binuclear metal center activation and reaction mechanism) [Schuerer 2004]; Co2+ (can substitute for Zn2+) [Bzymek 2005a]; detailed metal binding structure analysis, overview, the first metal ion in the dinuclear metal center is in a hexacoordinate/pentacoordinate equilibrium, while the second metal ion is six-coordinate [Bzymek 2005a]; Zn2+ (dinuclear Zn2+ metal center, the binding of Zn2+ to the E151H mutant is much more weak than to the wild-type enzyme) [Bzymek 2005a]; Co2+ Co2+ can substitute for Zn2+ at the the dinuclear active site of the enzyme [Bennett 2002]; metalloprotein active site, structure and mechanism overview [Bennett 2002]; Zn2+ zinc-dependent metallopeptidase, Co2+ can substitute for Zn2+ at the the dinuclear active site of the enzyme [Bennett 2002]; Zn2+ (the enzyme is a two-zinc metallopeptidase, zinc-binding involved residues His97, Asp117, Glu152, Asp179, and His256) [Chevrier 2004]; Co2+ (can substitute for one or both Zn2+ ions) [Bzymek 2005b]; detailed metal binding structure and kinetic analysis with recombinant wild-type and mutant enzymes, overview [Bzymek 2005b]; Zn2+ (dinuclear Zn2+ metal center) [Bzymek 2005b]; Co2+ (the dinuclear active site of the enzyme contains Co2+ and/or Zn2+) [Bienvenue 2000]; Zn2+ (the dinuclear active site of the enzyme contains Co2+ and/or Zn2+) [Bienvenue 2000]; Zn2+ (AAP is a metalloenzyme containing two Zn2+ per enzyme molecule) [Bzymek 2004]
Metals and ions in Vibrio proteolyticus: Zn2+ (AAP is a binuclear zinc enzyme, Zn2+ is essential for its enzymatic activity) [Chen 2008]; Zn2+ (two zinc ions in close proximity have been identified to form the metal component of the active site) [Ataie 2008]; Zn2+ (required, 2 Zn2+ per active site) [Hernandez-Moreno 2014]
Inhibitors (-) in Vibrio proteolyticus: 1-Butaneboronate (enhances zinc uptake by enzyme, Ki: 0.0027 mM) [Baker 1985]; n-valeramide (no effect on enzyme zinc uptake, Ki: 0.0006 mM) [Baker 1985]; amastatin (reversible, slow, tight binding, transition state analog complex, Ki: 0.58 nM, stoichiometry of inhibition 1:1) [Wilkes 1985]; bestatin (reversible, slow, tight binding, transition state analog complex, Ki: 18 nM, stoichiometry of inhibition 1:1) [Wilkes 1985]; epibestatin (Ki: 0.07 mM) [Wilkes 1985]; 1,10-phenanthroline [Prescott 1985, Prescott 1983, Prescott 1976]; Amino acid hydroxamates [Wilkes 1983, Baker 1983]; D-Leu-hydroxamate (Ki: 2 nM, L-isomer bound 150 times less tightly) [Wilkes 1983]; D-Val-hydroxamate (Ki: 5 nM) [Wilkes 1983]; DL-Ala-hydroxamate (Ki: 0.0055 mM) [Wilkes 1983]; DL-Phe-hydroxamate (Ki: 0.0008 mM) [Wilkes 1983]; DL-Thr-hydroxamate (Ki: 0.002 mM) [Wilkes 1983]; DL-Val-hydroxamate (Ki: 10 nM) [Wilkes 1983]; L-Ala-hydroxamate (Ki: 0.02 mM) [Wilkes 1983]; L-Phe-hydroxamate (Ki: 0.0088 mM) [Wilkes 1983]; L-Thr-hydroxamate (Ki: 0.066 mM) [Wilkes 1983]; L-Val-hydroxamate (Ki: 0.0022 mM) [Wilkes 1983]; inhibited to a greater extend by D- than by L-hydroxamates of amino acids and aliphatic acids, pH-dependent [Wilkes 1983]; 1-Butaneboronate [Baker 1983]; multiple inhibition study with substrate analogs and transition state analogs [Baker 1983]; EDTA [Prescott 1976, Prescott 1966, Bienvenue 2002a]; Leu-bromomethyl ketone (succinamic acid derivative, Ki: 0.0069 mM) [Prescott 1976]; Leu-methyl ketone (derivatives, Ki: 0.14 - 0.17 mM) [Prescott 1976]; Leu-bromomethyl ketone (reversible, Ki: 200 nM) [Kettner 1974a]; Leu-chloromethyl ketone (reversible, Ki: 670 nM; succinimido derivative, reversible, Ki: 0.17 mM) [Kettner 1974a]; Leu-methyl ketone (reversible, Ki: 0.018 mM) [Kettner 1974a]; Leu-methyl ketone (derivatives) [Kettner 1974b]; t-butyloxycarbonyl-L-Leu (bromomethyl ketone derivative, utilized for purification procedure) [Kettner 1974b]; cysteine (60% loss of activity at 10 mM) [Prescott 1966]; Na2S (60% loss of activity at 10 mM) [Prescott 1966]; Thioglycollate (60% loss of activity at 10 mM) [Prescott 1966]; Phenylglyoxal [Maekinen 1982a]; 1,2-Cyclohexanedione (Ki: 0.022-0.023 mM) [Maekinen 1982b]; 2,3-Butanedione (photochemical inactivation: effect only in the light, proportional to light intensity, modification of 5 Trp-, 3-4 Tyr-, 2 His- and 2Arg-residues, no photoinactivation in the absence of oxygen or in the presence of azide, protection also by Trp, Met, D-Met, L-2-thiol-His, 2-mercaptoethanol, Gly-Met, Ki: 5.1-19.8 mM) [Maekinen 1982b]
Inhibitors (-) in Vibrio proteolyticus: 2,3-Pentanedione (photochemical inactivation: effect only in UV-light) [Maekinen 1982b]; 3-methyl-1,2-cyclopentanedione (Ki: 0.48-1.19 mM) [Maekinen 1982b]; Glyoxal (Ki: 3.7-6.5 mM) [Maekinen 1982b]; methylglyoxal (photochemical inactivation: effect only in UV-light, Ki: 1.8-2.0 mM) [Maekinen 1982b]; Phenylglyoxal (Ki: 0.002-0.0023 mM) [Maekinen 1982b]; p-iodo-D-Phe hydroxamate (structure of enzyme-inhibitor complex: Glu151 has crucial functional role) [Chevrier 1996]; n-valeramide (enzyme-inhibitor complex represents snapshot of proteolytic reaction between Michaelis-Menten and transition state) [De Paola 1999]; 2-propanol (Ki: 8 mM) [Ustynyuk 1999]; 3-methyl-1-butanol (Ki: 0.98 mM) [Ustynyuk 1999]; benzyl alcohol (Ki: 2.6 mM) [Ustynyuk 1999]; ethanol (Ki: 80 mM) [Ustynyuk 1999]; methanol (Ki: 860 mM) [Ustynyuk 1999]; n-butanol (Ki: 2.7 mM) [Ustynyuk 1999]; n-Propanol (Ki: 11 mM) [Ustynyuk 1999]; phenol (Ki: 4 mM) [Ustynyuk 1999]; tert-butanol (Ki: 10 mM) [Ustynyuk 1999]; N-mercaptoacyl-leucyl-p-nitroaniline (synthethic inhibitor, and derivatives, spectroscopic study of slow-binding inhibition, Ki: 2.5-57 nM) [Huntington 1999]; L-leucine 4-nitroanilide [Stamper 2001]; L-leucinephosphonic acid (competitive, interacts with both metal ions in the dinuclear active site, inhibition mechanism) [Stamper 2001]; 1-Phenyl-2-thiourea (competitive) [Bienvenue 2002a]; L-leucine anilide [Bienvenue 2002a]; L-leucine anisidide [Bienvenue 2002a]; Phenylurea [Bienvenue 2002a]; thionoleucine-S-anilide [Bienvenue 2002a]; thionoleucine-S-anisidide [Bienvenue 2002a]; Urea (competitive) [Bienvenue 2002a]; Tris (buffer inhibition; chelated to active site Zn2+) [Desmarais 2002]; EDTA (complete inactivation, reversible by Zn2+, Co2+, Ni2+, or Cu2+) [Jankiewicz 2003]; 1-butaneboronic acid (binding mode) [Schuerer 2004]; 4-iodo-D-phenylalanine hydroxamate (binding mode) [Schuerer 2004]; L-leucine phosphonic acid (binding mode) [Schuerer 2004]; 1-butaneboronic acid binding structure and inhibition mechanism with Co/Zn-, Co/Co-, and Zn/Zn-enzyme [Bennett 2002]; L-leucine phosphonic acid transition state inhibitor, binding structure and inhibition mechanism with Co/Zn-, Co/Co-, and Zn/Zn-enzyme [Bennett 2002]; 4-iodo-D-phenylalanine hydroxamate [Chevrier 2004]; D-Leu-4-nitroanilide (D-isomers of the substrates inhibit the enzyme) [Chevrier 2004]; D-Val-4-nitroanilide (D-isomers of the substrates inhibit the enzyme) [Chevrier 2004]; L-leucinethiol [Chevrier 2004]
Inhibitors (-) in Vibrio proteolyticus: inhibition mechanisms, overview [Chevrier 2004]; N-mercapto-leucyl-4-nitroanilides [Chevrier 2004]; L-leucinethiol (i.e. LeuSH, kinetic and spectroscopic characterization of the slow, tight-binding peptide inhibitor-enzyme complex, inhibition mechanism) [Bienvenue 2000]; L-Leucinol (competitive) [Bienvenue 2000]; the propeptides internally inhibits the enzyme in the 54 kDa zymogen in a cooperative inhibitory interaction [Bzymek 2004]; 2-amino-1,4-dihydro-2-isoquinolin-3-one [Albrecht 2006]; 2-hydroxy-1,4-dihydro-2H-isoquinolin-3-one [Albrecht 2006]; 3-amino-1,2,3,4-tetrahydronaphthalene-2-carbohydroxamic acid [Albrecht 2006]; 3-amino-1,2,3,4-tetrahydronaphthalene-2-ethanone [Albrecht 2006]; 3-amino-1,2,3,4-tetrahydronaphthalene-2-phosphonic acid [Albrecht 2006]; 3-amino-2-tetralone [Albrecht 2006]; 3-amino-3,4-dihydro-1H-naphthalen-2-one O-(2-phenylethyl)oxime [Albrecht 2006]; 3-amino-3,4-dihydro-1H-naphthalen-2-one O-(3-phenylpropyl)oxime [Albrecht 2006]; 3-amino-3,4-dihydro-1H-naphthalen-2-one O-(4-phenylbutyl)oxime [Albrecht 2006]; 3-amino-3,4-dihydro-1H-naphthalen-2-one O-(5-phenylpentyl)oxime [Albrecht 2006]; 3-amino-3,4-dihydro-1H-naphthalen-2-one O-benzyloxime [Albrecht 2006]; 3-amino-3,4-dihydro-1H-naphthalen-2-one O-methyloxime [Albrecht 2006]; aminoquinolinone [Albrecht 2006]; bestatin [Albrecht 2006, Albrecht 2011]; isothiochroman-3-one [Albrecht 2006]; L-leucine (competitive inhibition) [Ataie 2008]; leucine phosphonic acid (competitive inhibition) [Ataie 2008]; 1-aminoindan-2-one [Albrecht 2011]; 2-aminocycloheptanone [Albrecht 2011]; 3-amino-3,4-dihydro-1H-naphtalen-2-one [Albrecht 2011]; 7-amino-5,7,8,9-tetrahydrobenzocyclohepten-6-one [Albrecht 2011]; 7-amino-5,7,8,9-tetrahydrobenzocyclohepten-6-oxime [Albrecht 2011]; 2-methylquinolin-8-ol [Hanaya 2012]; 3-methylquinolin-8-ol [Hanaya 2012]; 5,7-dibromoquinolin-8-ol [Hanaya 2012]; 5,7-dichloroquinolin-8-ol [Hanaya 2012]; 5,7-diiodoquinolin-8-ol [Hanaya 2012]; 5-(trifluoromethyl)quinolin-8-ol [Hanaya 2012]; 5-bromo-2-methylquinolin-8-ol [Hanaya 2012]; 5-bromo-8-hydroxy-2-methylquinoline-7-sulfonamide [Hanaya 2012]; 5-bromo-8-hydroxy-N,2-dimethylquinoline-7-sulfonamide [Hanaya 2012]; 5-bromo-8-hydroxy-N,N,2-trimethylquinoline-7-sulfonamide [Hanaya 2012]; 5-bromoquinolin-8-ol [Hanaya 2012]; 5-chloro-2-methylquinolin-8-ol [Hanaya 2012]; 5-chloro-7-iodoquinolin-8-ol [Hanaya 2012]; 5-chloro-8-hydroxy-N,N-dimethylquinoline-7-sulfonamide [Hanaya 2012]; 5-chloro-8-hydroxy-N-methylquinoline-7-sulfonamide [Hanaya 2012]
Inhibitors (-) in Vibrio proteolyticus: 5-chloro-8-hydroxyquinoline-7-sulfonamide [Hanaya 2012]; 5-chloroquinolin-8-ol [Hanaya 2012]; 5-fluoroquinolin-8-ol [Hanaya 2012]; 5-iodoquinolin-8-ol [Hanaya 2012]; 5-nitroquinolin-8-ol [Hanaya 2012]; 8-hydroxy-N,N-dimethylquinoline-5-sulfonamide [Hanaya 2012]; quinolin-8-ol [Hanaya 2012]; DTT (complete inhibition at 20 mM) [Hernandez-Moreno 2014]
Ki in Vibrio proteolyticus: 0.0027 mM for 1-Butaneboronate (enhances zinc uptake by enzyme) [Baker 1985]; 0.000058 mM for amastatin (reversible, slow, tight binding, transition state analog complex, stoichiometry of inhibition 1:1) [Wilkes 1985]; 0.07 mM for epibestatin [Wilkes 1985]; 0.000002 mM for D-Leu-hydroxamate (L-isomer bound 150 times less tightly) [Wilkes 1983]; 0.000005 mM for D-Val-hydroxamate [Wilkes 1983]; 0.00001 mM for DL-Val-hydroxamate [Wilkes 1983]; 0.0008 mM for DL-Phe-hydroxamate [Wilkes 1983]; 0.002 mM for DL-Thr-hydroxamate [Wilkes 1983]; 0.0022 mM for L-Thr-hydroxamate [Wilkes 1983]; 0.0055 mM for DL-Ala-hydroxamate [Wilkes 1983]; 0.0088 mM for L-Phe-hydroxamate [Wilkes 1983]; 0.02 mM for L-Ala-hydroxamate [Wilkes 1983]; 860 mM for L-Val-hydroxamate [Wilkes 1983]; 0.0027 mM for 1-Butaneboronate [Baker 1983]; 0.0002 mM for Leu-bromomethyl ketone [Prescott 1976]; 0.0002 mM for Leu-bromomethyl ketone (reversible) [Kettner 1974a]; 0.00067 mM for Leu-chloromethyl ketone (reversible) [Kettner 1974a]; 0.17 mM for Leu-chloromethyl ketone (succinimido derivative, reversible) [Kettner 1974a]; 0.002-0.0023 mM for Phenylglyoxal [Maekinen 1982b]; 0.022-0.023 mM for 1,2-Cyclohexanedione [Maekinen 1982b]; 0.48-1.19 mM for 3-methyl-1,2-cyclopentanedione [Maekinen 1982b]; 1.8-2 mM for methylglyoxal (photochemical inactivation: effect only in UV-light) [Maekinen 1982b]; 3.7-6.5 mM for Glyoxal [Maekinen 1982b]; 5.1-19.8 mM for 2,3-Butanedione (photochemical inactivation: effect only in the light, proportional to light intensity, modification of 5 Trp-, 3-4 Tyr-, 2 His- and 2Arg-residues, no photoinactivation in the absence of oxygen or in the presence of azide, protection also by Trp, Met, D-Met, L-2-thiol-His, 2-mercaptoethanol, Gly-Met) [Maekinen 1982b]; 0.98 mM for 3-methyl-1-butanol [Ustynyuk 1999]; 2.6 mM for benzyl alcohol [Ustynyuk 1999]; 2.7 mM for n-butanol [Ustynyuk 1999]; 4 mM for phenol [Ustynyuk 1999]; 8 mM for 2-propanol [Ustynyuk 1999]; 10 mM for tert-butanol [Ustynyuk 1999]; 11 mM for n-Propanol [Ustynyuk 1999]; 80 mM for ethanol [Ustynyuk 1999]; 0.0000025-0.000057 mM for N-mercaptoacyl-leucyl-p-nitroaniline (synthethic inhibitor, and derivatives, spectroscopic study of slow-binding inhibition) [Huntington 1999]; kinetics with metal-bound enzyme variants [Stamper 2001]; 0.0055 mM for L-leucine 4-nitroanilide (enzyme with 2 Co2+ or Zn2+ bound, pH 8.0, 25°C) [Stamper 2001]; 0.0066 mM for L-leucinephosphonic acid (metal free enzyme, pH 8.0, 25°C) [Stamper 2001]

References:
[Baker 1985] Baker, J.O.; Prescott, J.M. A transition-state-analog inhibitor influences zinc-binding by Aeromonas aminopeptidase (1985), Biochem. Biophys. Res. Commun., 130, 1154-1160.
[Wilkes 1985] Wilkes, S.H.; Prescott, J.M. The slow, tight binding of bestatin and amastatin to aminopeptidases (1985), J. Biol. Chem., 260, 13154-13162.
[Prescott 1985] Prescott, J.M.; Wagner, F.W.; Holmquist, B.; Vallee, B.L. Spectral and kinetic studies of metal-substituted Aeromonas aminopeptidase: nonidentical, interacting metal-binding sites (1985), Biochemistry, 24, 5350-5356.
[Wilkes 1983] Wilkes, S.H.; Prescott, J.M. Stereospecificity of amino acid hydroxamate inhibition of aminopeptidases (1983), J. Biol. Chem., 258, 13517-13521.
[Prescott 1983] Prescott, J.M.; Wagner, F.W.; Holmquist, B.; Vallee, B.L. One hundred fold increased activity of Aeromonas aminopeptidase by sequential substitutions with Ni(II) or Cu(II) followed by zinc (1983), Biochem. Biophys. Res. Commun., 114, 646-652.
[Baker 1983] Baker, J.O.; Wilkes, S.H.; Bayliss, M.E.; Prescott, J.M. Hydroxamates and aliphatic boronic acids: marker inhibitors for aminopeptidase (1983), Biochemistry, 22, 2098-2103.
[Prescott 1976] Prescott, J.M.; Wilkes, S.H. Aeromonas aminopeptidase (1976), Methods Enzymol., 45, 530-543.
[Kettner 1974a] Kettner, C.; Glover, G.I.; Prescott, J.M. Kinetics of inhibition of Aeromonas aminopeptidase by leucine methyl ketone derivatives (1974), Arch. Biochem. Biophys., 165, 739-743.
[Kettner 1974b] Kettner, C.; Rodriguez-Absi, J.; Glover, G.I.; Prescott, J.M. The purification of Aeromonas aminopeptidase by affinity chromatography (1974), Arch. Biochem. Biophys., 162, 56-63.
[Wagner 1972] Wagner, F.W.; Wilkes, S.H.; Prescott, J.M. Specificity of Aeromonas aminopeptidase toward amino acid amides and dipeptides (1972), J. Biol. Chem., 247, 1208-1210.
[Prescott 1971] Prescott, J.M.; Wilkes, S.H.; Wagner, F.W.; Wilson, K.J. Aeromonas aminopeptidase. Improved isolation and some physical properties (1971), J. Biol. Chem., 246, 1756-1764.
[Prescott 1966] Prescott, J.M.; Wilkes, S.H. Aeromonas aminopeptidase: purification and some general properties (1966), Arch. Biochem. Biophys., 117, 328-336.
[Maekinen 1982a] Maekinen, K.K.; Maekinen, P.L.; Wilkes, S.H.; Bayliss, M.E.; Prescott, J.M. Chemical modification of Aeromonas aminopeptidase. Evidence for the involvement of tyrosyl and carboxyl groups in the activity of the enzyme (1982), Eur. J. Biochem., 128, 257-265.
[Maekinen 1982b] Maekinen, K.K.; Maekinen, P.L.; Wilkes, S.H.; Bayliss, M.E.; Prescott, J.M. Photochemical inactivation of Aeromonas aminopeptidase by 2,3-butanedione (1982), J. Biol. Chem., 257, 1765-1772.
[Wilkes 1973] Wilkes, S.H.; Bayliss, M.E.; Prescott, J.M. Specificity of aeromonas aminopeptidase toward oligopeptides and polypeptides (1973), Eur. J. Biochem., 34, 459-466.
[Schalk 1992] Schalk, C.; Remy, J.M.; Chevrier, B.; Moras, D.; Tarnus, C. Rapid purification of the Aeromonas proteolytica aminopeptidase: crystallization and preliminary X-ray data (1992), Arch. Biochem. Biophys., 294, 91-97.
[Bennett 1997] Bennett, B.; Holz, R.C. Spectroscopically distinct cobalt(II) sites in heterodimetallic forms of the aminopeptidase from Aeromonas proteolytica: characterization of substrate binding (1997), Biochemistry, 36, 9837-9846.
[Chevrier 1996] Chevrier, B.; D'Orchymont, H.; Schalk, C.; Moras, D. The structure of the Aeromonas proteolytica aminopeptidase complexed with a hydroxamate inhibitor. Involvement in catalysis of Glu151 and two zinc ions of the co-catalytic unit (1996), Eur. J. Biochem., 237, 393-398.
[De Paola 1999] De Paola, C.C.; Bennett, B.; Holz, R.C.; Ringe, D.; Petsko, G.A. 1-Butaneboronic acid binding to Aeromonas proteolytica aminopeptidase: a case of arrested development (1999), Biochemistry, 38, 9048-9053.
[Ustynyuk 1999] Ustynyuk, L.; Bennett, B.; Edwards, T.; Holz, R.C. Inhibition of the aminopeptidase from Aeromonas proteolytica by aliphatic alcohols. Characterization of the hydrophobic substrate recognition site (1999), Biochemistry, 38, 11433-11439.
[Huntington 1999] Huntington, K.M.; Bienvenue, D.L.; Wei, Y.; Bennett, B.; Holz, R.C.; Pei, D. Slow-binding inhibition of the aminopeptidase from Aeromonas proteolytica by peptide thiols: synthesis and spectroscopic characterization (1999), Biochemistry, 38, 15587-15596.
[Stamper 2001] Stamper, C.; Bennett, B.; Edwards, T.; Holz, R.C.; Ringe, D.; Petsko, G. Inhibition of the aminopeptidase from Aeromonas proteolytica by L-leucinephosphonic acid. Spectroscopic and crystallographic characterization of the transition state of peptide hydrolysis (2001), Biochemistry, 40, 7035-7046.
[Bienvenue 2002a] Bienvenue, D.L.; Gilner, D.; Holz, R.C. Hydrolysis of thionopeptides by the aminopeptidase from Aeromonas proteolytica: insight into substrate binding (2002), Biochemistry, 41, 3712-3719.
[Bienvenue 2002b] Bienvenue, D.L.; Mathew, R.S.; Ringe, D.; Holz, R.C. The aminopeptidase from Aeromonas proteolytica can function as an esterase (2002), J. Biol. Inorg. Chem., 7, 129-135.
[Desmarais 2002] Desmarais, W.T.; Bienvenue, D.L.; Bzymek, K.P.; Holz, R.C.; Petsko, G.A.; Ringe, D. The 1.20 A resolution crystal structure of the aminopeptidase from Aeromonas proteolytica complexed with tris: a tale of buffer inhibition (2002), Structure, 10, 1063-1072.
[Jankiewicz 2003] Jankiewicz, U.; Bielawski, W. The properties and functions of bacterial aminopeptidases (2003), Acta Microbiol. Pol., 52, 217-231.
[Schuerer 2004] Schuerer, G.; Lanig, H.; Clark, T. Aeromonas proteolytica aminopeptidase: an investigation of the mode of action using a quantum mechanical/molecular mechanical approach (2004), Biochemistry, 43, 5414-5427.
[Bzymek 2005a] Bzymek, K.P.; Moulin, A.; Swierczek, S.I.; Ringe, D.; Petsko, G.A.; Bennett, B.; Holz, R.C. Kinetic, spectroscopic, and X-ray crystallographic characterization of the functional E151H aminopeptidase from Aeromonas proteolytica (2005), Biochemistry, 44, 12030-12040.
[Bennett 2002] Bennett, B. EPR of Co(II) as a structural and mechanistic probe of metalloprotein active sites: characterisation of an aminopeptidase (2002), Curr. Top. Biophys., 26, 49-57.
[Chevrier 2004] Chevrier, B.; D'Orchymont, H. Vibrio aminopeptidase (2004), Handbook of Proteolytic Enzymes (Barrett, J. ; Rawlings, N. D. ; Woessner, J. F. , eds), 1, 963-965.
[Bzymek 2005b] Bzymek, K.P.; Swierczek, S.I.; Bennett, B.; Holz, R.C. Spectroscopic and thermodynamic characterization of the E151D and E151A altered leucine aminopeptidases from Aeromonas proteolytica (2005), Inorg. Chem., 44, 8574-8580.
[Bienvenue 2000] Bienvenue, D.L.; Bennett, B.; Holz, R.C. Inhibition of the aminopeptidase from Aeromonas proteolytica by L-leucinethiol: kinetic and spectroscopic characterization of a slow, tight-binding inhibitor-enzyme complex (2000), J. Inorg. Biochem., 78, 43-54.
[Bzymek 2004] Bzymek, K.P.; D'Souza, V.M.; Chen, G.; Campbell, H.; Mitchell, A.; Holz, R.C. Function of the signal peptide and N- and C-terminal propeptides in the leucine aminopeptidase from Aeromonas proteolytica (2004), Protein Expr. Purif., 37, 294-305.
[Kumar 2007] Kumar, A.; Periyannan, G.R.; Narayanan, B.; Kittell, A.W.; Kim, J.J.; Bennett, B. Experimental evidence for a metallohydrolase mechanism in which the nucleophile is not delivered by a metal ion: EPR spectrokinetic and structural studies of aminopeptidase from Vibrio proteolyticus (2007), Biochem. J., 403, 527-536.
[Albrecht 2006] Albrecht, S.; Defoin, A.; Salomon, E.; Tarnus, C.; Wetterholm, A.; Haeggstroem, J.Z. Synthesis and structure activity relationships of novel non-peptidic metallo-aminopeptidase inhibitors (2006), Bioorg. Med. Chem., 14, 7241-7257.
[Chen 2008] Chen, S.; Marino, T.; Fang, W.; Russo, N.; Himo, F. Peptide hydrolysis by the binuclear zinc enzyme aminopeptidase from Aeromonas proteolytica: A density functional theory study (2008), J. Phys. Chem. B, 112, 2494-2500.
[Ataie 2008] Ataie, N.J.; Hoang, Q.Q.; Zahniser, M.P.; Tu, Y.; Milne, A.; Petsko, G.A.; Ringe, D. Zinc coordination geometry and ligand binding affinity: the structural and kinetic analysis of the second-shell serine 228 residue and the methionine 180 residue of the aminopeptidase from Vibrio proteolyticus (2008), Biochemistry, 47, 7673-7683.
[Hartley 2009] Hartley, M.; Bennett, B. Heterologous expression and purification of Vibrio proteolyticus (Aeromonas proteolytica) aminopeptidase: a rapid protocol (2009), Protein Expr. Purif., 66, 91-101.
[Frey 2010] Frey, S.T.; Guilmet, S.L.; Egan, R.G.; Bennett, A.; Soltau, S.R.; Holz, R.C. Immobilization of the aminopeptidase from Aeromonas proteolytica on Mg2+/Al3+ layered double hydroxide particles (2010), ACS Appl. Mater. Interfaces, 2, 2828-2832.
[Albrecht 2011] Albrecht, S.; Al-Lakkis-Wehbe, M.; Orsini, A.; Defoin, A.; Pale, P.; Salomon, E.; Tarnus, C.; Weibel, J. Amino-benzosuberone: A novel warhead for selective inhibition of human aminopeptidase-N/CD13 (2011), Bioorg. Med. Chem., 19, 1434-1449.
[Perez-Sanchez 2011] Perez-Sanchez, G.; Leal-Guadarrama, L.; Trelles, I.; Perez, N.; Medina-Rivero, E. High-level production of a recombinant Vibrio proteolyticus leucine aminopeptidase and its use for N-terminal methionine excision from interferon alpha-2b (2011), Process Biochem., 46, 1825-1830.
[Hanaya 2012] Hanaya, K.; Suetsugu, M.; Saijo, S.; Yamato, I.; Aoki, S. Potent inhibition of dinuclear zinc(II) peptidase, an aminopeptidase from Aeromonas proteolytica, by 8-quinolinol derivatives: inhibitor design based on Zn2+ fluorophores, kinetic, and X-ray crystallographic study (2012), J. Biol. Inorg. Chem., 17, 517-529.
[Hernandez-Moreno 2014] Hernandez-Moreno, A.V.; Villasenor, F.; Medina-Rivero, E.; Perez, N.O.; Flores-Ortiz, L.F.; Saab-Rincon, G.; Luna-Barcenas, G. Kinetics and conformational stability studies of recombinant leucine aminopeptidase (2014), Int. J. Biol. Macromol., 64, 306-312 .